MNXR200254: reaction in the MetaNetX namespace

Reaction: malonyl-CoA (MNXM1106093) + [CorJ polyketide synthase] intermediate II (MNXM1562805) + H(+) (MNXM1) = CO2 (MNXM13) + [CorJ polyketide synthase] intermediate III (MNXM1562806) + CoA (MNXM727276)
Mass and charge balanced.
Compounds:
- malonyl-CoA (MNXM1106093; chebi:57384), C24H33N7O19P3S, charge -5, SMILES CC(C)(COP(=O)([O-])OP(=O)([O-])OC[C@H]1O[C@@H](N2C=NC3=C2N=CN=C3N)[C@H](O)[C@@H]1OP(=O)([O-])[O-])[C@@H](O)C(=O)NCCC(=O)NCCSC(=O)CC(=O)[O-]
- [CorJ polyketide synthase] intermediate II (MNXM1562805; metacycM:CorJ-Intermediate-II), C23H38N4O11PS*2, charge -1, SMILES [*]N[C@@H](COP(=O)([O-])OCC(C)(C)[C@@H](O)C(=O)NCCC(=O)NCCSC(=O)C(C)CC/C=C/NC(=O)OC)C([*])=O
- H(+) (MNXM1; mnx:PROTON), H, charge 1, SMILES [H+]
- CO2 (MNXM13; chebi:16526), CO2, charge 0, SMILES O=C=O
- [CorJ polyketide synthase] intermediate III (MNXM1562806; metacycM:CorJ-Intermediate-III), C25H40N4O12PS*2, charge -1, SMILES [*]N[C@@H](COP(=O)([O-])OCC(C)(C)[C@@H](O)C(=O)NCCC(=O)NCCSC(=O)CC(=O)C(C)CC/C=C/NC(=O)OC)C([*])=O
- CoA (MNXM727276; chebi:57287), C21H32N7O16P3S, charge -4, SMILES CC(C)(COP(=O)([O-])OP(=O)([O-])OC[C@H]1O[C@@H](N2C=NC3=C2N=CN=C3N)[C@H](O)[C@@H]1OP(=O)([O-])[O-])[C@@H](O)C(=O)NCCC(=O)NCCS

The same reaction in each source database:
- MetaCyc RXN-23748: [CorJ polyketide synthase] intermediate II + malonyl-CoA + H+ => [CorJ polyketide synthase] intermediate III + coenzyme A + CO2
